slc22a5 (ZFIN:ZDB-GENE-091012-1)
Organism: Danio rerio
Type: Gene Ontology causal activity model

Annotated activities:
- slc22a5 has carnitine transmembrane transporter activity [direct assay: PMID 25746775]
- slc22a5 acts causally upstream of or within carnitine transport [direct assay: PMID 25746775]
- slc22a5 acts causally upstream of or within heme biosynthetic process [mutant phenotype: PMID 19656490]